Cysteine and methionine metabolism in Lacticaseibacillus casei BL23
Subsystem of Koduru2022 - Lactobacillus casei BL23 (BioModels MODEL2210190002), a genome-scale metabolic model of Lacticaseibacillus casei BL23. It holds 20 reactions and 13 genes.

reaction | equation | compartment | EC | gene rule | PMID
formylmethionine deformylase | N-Formyl-L-methionine + H2O => Formate + L-Methionine | cytoplasm | 3.5.1.31 | COBRAProtein207 [LCABL_RS07490] | -
methionine adenosyltransferase | ATP + H2O + L-Methionine => S-Adenosyl-L-methionine + Phosphate + Diphosphate | cytoplasm | 2.5.1.6 | COBRAProtein367 [LCABL_RS04640] | -
homocysteine S-methyltransferase | S-Adenosyl-L-methionine + L-Homocysteine => S-Adenosyl-L-homocysteine + H+ + L-Methionine | cytoplasm | 2.1.1.10 | COBRAProtein311 [LCABL_RS00690] | -
adenosylhomocysteine nucleosidase | S-Adenosyl-L-homocysteine + H2O => Adenine + S-Ribosyl-L-homocysteine | cytoplasm | 3.2.2.9 | COBRAProtein78 [LCABL_RS07420] | -
S-(5-deoxy-D-ribos-5-yl)-L-homocysteine homocysteine-lyase [(4S)-4,5-dihydroxypentan-2,3-dione-forming] | S-Ribosyl-L-homocysteine => 4,5-dihydroxy-2,3-pentanedione + L-Homocysteine | cytoplasm | 4.4.1.21 | COBRAProtein186 [LCABL_RS04095] | -
methionine synthase | 5-Methyltetrahydrofolate + L-Homocysteine => H+ + L-Methionine + 5,6,7,8-Tetrahydrofolate | cytoplasm | 2.1.1.13 | COBRAProtein368 [LCABL_RS03360] | -
5 methyltetrahydropteroyltriglutamate homocysteine S methyltransferase | 5mthglu3 + L-Homocysteine <=> L-Methionine + thglu3 | cytoplasm | 2.1.1.14 | COBRAProtein381 [LCABL_RS03365] | -
peptide-methionine (S)-S-oxide reductase | L-Methionine Sulfoxide + Reduced thioredoxin <=> H2O + L-Methionine + Oxidized thioredoxin | cytoplasm | 1.8.4.11 | COBRAProtein584 [LCABL_RS07880] | -
methionine g lyase | H2O + L-Methionine => 2-Oxobutanoate + Methanethiol + Ammonium | cytoplasm | 4.4.1.11 | COBRAProtein149 [LCABL_RS03265] | -
cystathionine beta-synthase | L-Homocysteine + L-Serine <=> L-Cystathionine + H2O | cytoplasm | 4.2.1.22 | COBRAProtein599 [LCABL_RS02695] | -
homoserine O-succinyltransferase | Acetyl-CoA + L-Homoserine <=> O-Acetyl-L-homoserine + CoA | cytoplasm | 2.3.1.31 | COBRAProtein322 [LCABL_RS02690] | -
O-acetylhomoserine lysase (L-cysteine) | O-Acetyl-L-homoserine + L-Cysteine => Acetate + L-Cystathionine + H+ | cytoplasm | - | COBRAProtein149 [LCABL_RS03265] | -
cystathionine g-lyase | L-Cystathionine + H2O => 2-Oxobutanoate + L-Cysteine + Ammonium | cytoplasm | 4.4.1.1 | COBRAProtein148 [LCABL_RS04965] | -
aspartate transaminase | 2-Oxoglutarate + L-Cysteine + H+ <=> L-Glutamate + Mercaptopyruvate | cytoplasm | 2.6.1.3 | COBRAProtein108 [LCABL_RS08345] | -
L serine hydro lyase adding hydrogen sulfide L cysteine forming | L-Cysteine + H2O <=> Hydrogen sulfide + L-Serine | cytoplasm | - | COBRAProtein599 [LCABL_RS02695] | -
cysteine synthase | O-Acetyl-L-serine + Hydrogen sulfide => Acetate + L-Cysteine + H+ | cytoplasm | 2.5.1.47, 2.5.1.65 | COBRAProtein599 [LCABL_RS02695] or COBRAProtein599 [LCABL_RS02695] | -
Tryptophanase L cysteine | L-Cysteine + H2O => Hydrogen sulfide + Ammonium + Pyruvate | cytoplasm | 4.4.1.1, 4.4.1.28, 4.4.1.8 | COBRAProtein149 [LCABL_RS03265] | -
cystathionine b-lyase | L-Cystathionine + H2O => L-Homocysteine + Ammonium + Pyruvate | cytoplasm | 4.4.1.8 | COBRAProtein149 [LCABL_RS03265] | -
O-acetyl-L-homoserine acetate-lyase (L-homocysteine forming) | O-Acetyl-L-homoserine + H+ + Reduced thioredoxin + Thiosulfate => Acetate + L-Homocysteine + Sulfite + Oxidized thioredoxin | cytoplasm | - | COBRAProtein149 [LCABL_RS03265] | -
homoserine O-succinyltransferase | L-Homoserine + Succinyl-CoA => CoA + O-Succinyl-L-homoserine | cytoplasm | 2.3.1.46 | COBRAProtein322 [LCABL_RS02690] | -